Organism: Escherichia coli K-12 MG1655
Source: EcoCyc 27.1

Reaction steps:
1. a menaquinone + 5 H+ [in] + NADH [in] => 4 H+ [out] + a menaquinol + NAD+ [in] (EC 7.1.1; location: inner membrane (sensu Gram-negative Bacteria))
   enzyme: NADH:menaquinone oxidoreductase (H+-transporting), encoded by nuoB (b2287) + nuoC (b2286) + nuoE (b2285) + nuoF (b2284) + nuoG (b2283) + nuoI (b2281) + nuoN (b2276) + nuoM (b2277) + nuoL (b2278) + nuoK (b2279) + nuoJ (b2280) + nuoH (b2282) + nuoA (b2288); evidence: experimental, PMID 9063459, 27118783
2. a menaquinol + hydrogen peroxide [out] => a menaquinone + 2 H2O [out] (EC 1.11.1; location: inner membrane (sensu Gram-negative Bacteria))
   enzyme: cytochrome c peroxidase, encoded by ccp (b3518); cofactors: heme c; Km hydrogen peroxide 5.2 µM; evidence: experimental, PMID 28696311. Note: Calcium ions are required for maximal peroxidase activity [PMID 29550214]

Genes (14): nuoB, nuoC, nuoE, nuoF, nuoG, nuoI, nuoN, nuoM, nuoL, nuoK, nuoJ, nuoH, nuoA, ccp

The pathway described above is: NADH to hydrogen peroxide electron transfer

Identifier: PWY0-1590
Pathway class: Electron Transfer
Evidence: experimental
References: PMID 28696311

Summary:
This pathway depicts an anaerobic respiratory chain that couples NADH oxidation in the cytoplasm to the reduction of H2O2 in the periplasm.

E. coli K-12 contains a periplasmic cytochrome c peroxidase (CCP) that enables it to respire using H2O2 as an anaerobic terminal electron acceptor and support growth in environments where H2O2 is produced and oxygen levels are diminished [PMID 28696311]. CCP derives electrons directly from the quinone pool - menaquinol is shown here as the electron donor; a mutant strain which is unable to synthesize menaquinone shows a significant reduction in H2O2 scavenging during anaerobic growth in LB medium, whilst a strain lacking both ubiquinone and menaquinone is essentially devoid of this activity [PMID 28696311]. The H+/e- ratio of CCP is not known.

This pathway depicts oxidation of NADH by the proton translocating enzyme, NADH dehydrogenase I (NDH-I), which is used preferentially over NDH-II during anaerobic respiration with fumarate and DMSO (see [PMID 9063459, 9230919]) however its participation in a pathway of anaerobic respiration with H2O2 has not been confirmed.
